RHEA:34227: 5-nitrosalicylate dioxygenase

Enzyme classification: EC 1.13.11.64, 5-nitrosalicylate dioxygenase
Equation: 5-nitrosalicylate + O2 = 2-oxo-3-(5-oxofuran-2-ylidene)propanoate + nitrite + H(+)
Participants:
- 5-nitrosalicylate: CHEBI:61268; formula C7H4NO5, charge -1; SMILES O=C([O-])c1cc([N+](=O)[O-])ccc1O
- O2 [dioxygen]: CHEBI:15379; formula O2, charge 0; SMILES O=O
- 2-oxo-3-(5-oxofuran-2-ylidene)propanoate: CHEBI:65081; formula C7H3O5, charge -1; SMILES O=C1C=C/C(=C/C(=O)C(=O)[O-])O1
- nitrite: CHEBI:16301; formula NO2, charge -1; SMILES O=N[O-]
- H(+) [hydron]: CHEBI:15378; formula H, charge 1; SMILES [H+]
Reaction SMILES (left to right): O=C([O-])C1=C(O)C=CC([N+](=O)[O-])=C1.O=O>>O=C1C=C/C(=C/C(=O)C(=O)[O-])O1.O=N[O-].[H+]
Status: approved, chemically balanced.
Cross-references: MetaCyc RXN-13370; KEGG R10109
Comment: Multi-step reaction: RHEA:34231 and RHEA:34235.

Enzymes curated in Swiss-Prot (1 proteins, 1 organisms):
- Bradyrhizobium sp: naaB, 5-nitrosalicylic acid 1,2-dioxygenase (D3WZ86; experimental; PMID:20081004, PMID:21498645)

Literature: PMID:20081004, PMID:21498645
